A compound

## Properties
- Formula: C12H10N2O
- Exact mass: 198.0793
- Mol weight: 198.22

This compound is 4-Hydroxyazobenzene.
KEGG compound C19433
Also called: 4-(Phenylazo)phenol

## Cross-references
- CAS: 1689-82-3
- PubChem: 124490105
- ChEBI: 82475
- PDB-CCD: NSL[PDBj]
